arsenic pentoxide
Homo sapiens, Comparative Toxicogenomics Database, MeSH C042120

Arsenic pentoxide results in decreased expression of mRNA:
- AQP10, AQP3, SLC5A1, SLCO2B1 (PMID 22214486)

Arsenic pentoxide results in increased expression of mRNA:
- SLC34A1, SLC34A2 (PMID 22214486)

Arsenic pentoxide results in increased activity of protein:
- CASP3 (PMID 18451318)

Effects on cell and tissue processes:
- arsenic pentoxide results in increased negative regulation of cell population proliferation, in Leukocytes (PMID 8593082)
